Protein and chemotherapy profiling of extracellular vesicles harvested from therapeutic induced senescent triple negative breast cancer cells
Protein and chemotherapy profiling of extracellular vesicles harvested from therapeutic induced senescent triple negative breast cancer cells. E L Kavanagh, et al. Oncogenesis. 2017 Oct;6(10):e388. PMC5668881, F5a

Pathway analysis of proteins in higher abundance in TIS EVs. (a) The top overrepresented pathways in TIS EVs by IPA. (b) The top overrepresented pathways in control EVs by IPA. (c) Proteins from the data set (red) present in TIS EVs overlaid on the ‘Breast Cancer Regulation by Stathmin 1’ pathway created by IPA. (d) Sixty-nine proteins from the data set (red) present in TIS EVs associated with cell proliferation, generated by IPA. P-values reported for IPA results are calculated by IPA using a right-sided Fisher exact test for over-representation analysis and Benjamini–Hochberg correction for multiple hypothesis testing correction.

Candidate Homo sapiens genes, from OCR of the figure and alias matching: CDKL4, E2F6, CDK20, CDK10, CDK13, CDK19, CDK11A, CDK11B, CDK2, CDKL1, CDK1, E2F5, E2F8, EIF2S3, NR1H4, CDKL2, CDKL3, CDK16, CDK3, E2F7, E2F1, CDK7, CDK8, CDK9, CDKL5, CDK5, CDK6, RXRG, CDK4, E2F4, RXRA, E2F2, E2F3, RXRB, CDK15, RB1CC1, STMN1, CDK14, CDK17, CDK18, CDK12
